Ruvbl1 (MGI:MGI:1928760)
Organism: Mus musculus
Type: Gene Ontology causal activity model

Other statements:
- Ruvbl1 (part of ribonucleoprotein complex) [direct assay: PMID 19299493]